Atxn1 (ataxin 1)
Mus musculus, PhosphoSitePlus regulatory sites

Protein type: Nuclear export; RNA-binding
UniProt: P54254

Modified sites with a known effect (2):
- K585 ubiquitylation: AEISNDLkIDSSTVE | domain AXH | function: protein degradation; intracellular localization | note: induces cytoplasmic-aggregate formation from decreased UBE2E1-mediated degradation | PMID 25641559
- S751 phosphorylation: ATRKRRWsAPETRKL | function: protein stabilization; molecular association, regulation; intracellular localization; phosphorylation | process: apoptosis, altered; transcription, altered | protein binding: 14-3-3 epsilon (induced) | PMID 20869591; 21835928; 29860311; 33554954
